CCT3-TUBB2B complex
Homo sapiens, CORUM

CCT is responsible for the folding of a few essential cellular proteins, including actin and tubulin (PMID: 12083524). TUBB2B, one of the the major constituent of microtubules, functions as an oncogene in hepatocellular carcinoma (HCC), and plays a role in promoting cell proliferation and anti-apoptosis through targeting HNF4A/CYP27A1/cholesterol (PMID: 36872411). CCT3 was found to interact with TUBB2B (PMID: 26496610).

Functions: protein folding; beta-tubulin binding
Disease: TUBB2B was found to be associated with progression of hepatocellular carcinoma (PMID: 36872411) and RCC1 with soft-tissue sarcomas (PMID: 38561375).
Cell line: HeLa cells
Purification: western blot; fluorescence microscopy; Identification by mass spectrometry
Reference: PMID 26496610

Subunits (2):
- CCT3 (chaperonin containing TCP1 subunit 3): T-complex protein 1 subunit gamma
- TUBB2B (tubulin beta 2B class IIb): Tubulin beta-2B chain
